Set: KEGG_BETA-ALANINE_METABOLISM
Species: Arabidopsis thaliana
Database: PlantGSEA
Description: beta-Alanine metabolism
Collection: other

Genes (17):
ALDH2B7 ALDH3I1 SPDS3 PYD2 ALDH7B4 PANC GAD ECHIA AT4G16800 SPDS1 IBR3 SPDS2 AT2G42490 GAD5 ALDH2B4 GAD3 BETA-UP
